2-deoxy-D-ribose 1-phosphate degradation in Mycobacterium bovis (strain BCG / Tokyo 172 / ATCC 35737 / TMC 1019)

Class: Carbohydrate degradation

Sub-pathway: D-glyceraldehyde 3-phosphate and acetaldehyde from 2-deoxy-alpha-D-ribose 1-phosphate
Step 2 of 2: Deoxyribose-phosphate aldolase, gene deoC (JTY_0489), UniProt C1AKF6, EC 4.1.2.4
  2-deoxy-D-ribose 5-phosphate = D-glyceraldehyde 3-phosphate + acetaldehyde [RHEA:12821]
  Location: Cytoplasm
  Function: Catalyzes a reversible aldol reaction between acetaldehyde and D-glyceraldehyde 3-phosphate to generate 2-deoxy-D-ribose 5-phosphate.
  Evidence for the pathway: by sequence model
